Brompheniramine H1-Antihistamine Action
Source: PathBank, through Pathway Commons. Organism: Homo sapiens.
Genes (8): GNAQ, GNB1, GNG2, HRH1, ITPR1, NFKB1, PLCB1, PRKCB
Small molecules (5): 1,2-diacyl-sn-glycerol; 1-phosphatidyl-1D-myo-inositol 4,5-bisphosphate; 1D-myo-inositol 1,4,5-trisphosphate; calcium(2+); histamine
These relations were computed from reaction records, so a cited paper may support only one of the underlying steps.

Binary relations derived from the pathway's reactions:
- histamine affects HRH1 [PMID 2419744, 11238657, 12147327, 16354729, 18360087, 23333628].
- 1-phosphatidyl-1D-myo-inositol 4,5-bisphosphate is consumed under control of PLCB1 [PMID 11672421, 11752597, 15219998, 15343367, 17376402].
- 1-phosphatidyl-1D-myo-inositol 4,5-bisphosphate is used to produce 1D-myo-inositol 1,4,5-trisphosphate [PMID 7486687, 10579907, 11399424, 11672421, 11752597, 13678960 and 5 more]; 1,2-diacyl-sn-glycerol.
- PLCB1 controls production of 1D-myo-inositol 1,4,5-trisphosphate [PMID 1319997, 1328213, 1708307, 2558572, 3144974, 7683662 and 35 more]; 1,2-diacyl-sn-glycerol [PMID 1333955, 1374290, 1376928, 1599430, 1644792, 1705565 and 20 more].
- ITPR1 controls transport of the chemical calcium(2+) [PMID 1693919, 11413485, 12471263, 15545263, 16920709, 17429043 and 5 more].
- Found in complexes with one another: GNAQ, GNB1, GNG2, HRH1 [PMID 7972043, 9238069, 10518015, 15004227, 15782186, 16099817 and 3 more].
- GNAQ interacts with PLCB1 [PMID 11753430, 12193606, 16754659].
- NFKB1 interacts with PRKCB.